GLI1 orchestrates CXCR4/CXCR7 signaling to enhance migration and metastasis of breast cancer cells
GLI1 orchestrates CXCR4/CXCR7 signaling to enhance migration and metastasis of breast cancer cells. Shingo Inaguma, et al. Oncotarget. 2015 Oct 20;6(32):33648-33657. PMC4741792, F6

The activity of GLI1 up-regulates a set of the signaling molecules, CXCR4, CXCR7 and LCP1, leading to enhance CXCL12-induced MAPK/ERK pathway.

Text mining of the figure suggests these Homo sapiens genes: CXCL12, CXCR4, LCP1
